Possible Homo sapiens genes, matched automatically to the figure's text: SHE, VDAC1, RUSF1, LINC01322, DNAH8, FREM1, ATP8A2

Caption: Extracellular electron uptake model of electroautotrophy (vs. chemoautotrophy). The color indicates log2FC in differential expressed genes, with blue indicating down-regulation and red indicating up-regulation. The grey dashed boxes represent the potential branch points. The green dashed lines indicate electron transfer pathways. (A), (B), and (C) represent extracellular electron uptake pathways that are simultaneously employed during electroautotrophic growth of A. ferrooxidans
Paper: Characterize the Growth and Metabolism of Acidithiobacillus ferrooxidans under Electroautotrophic and Chemoautotrophic Conditions. Quansheng Wang, et al. Microorganisms. 2024 Mar;12(3). PMC10974421, F8
Pathway figure: Extracellular electron uptake model of electroautotrophy (vs
